Pathway figure: Structural Basis for Allostery in PLP-dependent Enzymes
Paper: Structural Basis for Allostery in PLP-dependent Enzymes. Jenny U. Tran, et al. Front Mol Biosci. 2022;9:884281. PMC9081730, F7

Caption: Lysine 5,6-aminomutase of Fold Type VI and Lysine 2,3-aminomutase of Fold Type VII are involved in the same metabolic pathway but are differentially regulated. (A) 5,6-LAM (Fold Type VI) is active as an α2β2 tetramer (known as the E1 component), but reactivation and ATP regulation are possible through interaction with another protein referred to as the E2 component. (B) 2,3-LAM (Fold Type VII) uses three cofactors, PLP, AdoMet, and [4Fe-4S]+, for catalysis. AdoMet and [4Fe-4S]+ work together for adenosyl radical formation, but this step is limited by 4Fe-4S cluster formation and reduction to the +1 state. Interaction between 2,3-LAM and a reducing protein (e.g., flavodoxin NADP+ reductase, flavodoxin, or ferredoxin) activates 2,3-LAM.
